Organism: Homo sapiens
Category: Metabolite Pathway / Drug Action

Proteins
Voltage-dependent P/Q-type calcium channel subunit alpha-1A (CACNA1A, O00555); Voltage-dependent L-type calcium channel subunit beta-1 (CACNB1, Q02641); Voltage-dependent calcium channel subunit alpha-2/delta-2 (CACNA2D2, Q9NY47); Ryanodine receptor 2 (RYR2, Q92736); Tropomyosin alpha-1 chain (TPM1, P09493); Tropomyosin beta chain (TPM2, P07951); Sodium channel protein type 5 subunit alpha (SCN5A, Q14524); Potassium voltage-gated channel subfamily D member 3 (KCND3, Q9UK17); Kv channel-interacting protein 2 (KCNIP2, Q9NS61); Potassium voltage-gated channel subfamily E member 2 (KCNE2, Q9Y6J6); Potassium voltage-gated channel subfamily H member 2 (KCNH2, Q12809); Putative Dol-P-Glc:Glc(2)Man(9)GlcNAc(2)-PP-Dol alpha-1,2-glucosyltransferase (ALG10B, Q5I7T1); Potassium voltage-gated channel subfamily KQT member 1 (KCNQ1, P51787); Potassium voltage-gated channel subfamily E member 1 (KCNE1, P15382); ATP-binding cassette sub-family C member 8 (ABCC8, Q09428); ATP-sensitive inward rectifier potassium channel 8 (KCNJ8, Q15842); ATP-sensitive inward rectifier potassium channel 11 (KCNJ11, Q14654); ATP-binding cassette sub-family C member 9 (ABCC9, O60706); Inward rectifier potassium channel 2 (KCNJ2, P63252); Inward rectifier potassium channel 4 (KCNJ4, P48050); Potassium voltage-gated channel subfamily A member 5 (KCNA5, P22460); Disks large homolog 1 (DLG1, Q12959); G protein-activated inward rectifier potassium channel 1 (KCNJ3, P48549); G protein-activated inward rectifier potassium channel 4 (KCNJ5, P48544); Potassium channel subfamily K member 1 (KCNK1, O00180); Potassium/sodium hyperpolarization-activated cyclic nucleotide-gated channel 4 (HCN4, Q9Y3Q4); Voltage-dependent T-type calcium channel subunit alpha-1H (CACNA1H, O95180); Voltage-dependent T-type calcium channel subunit alpha-1G (CACNA1G, O43497); cAMP-dependent protein kinase catalytic subunit alpha (PRKACA, P17612); cAMP-dependent protein kinase type I-alpha regulatory subunit (PRKAR1A, P10644)

Compounds and other labels in the diagram
Calcium; Mexiletine; Potassium; Sodium; Troponin

Description
Mexiletine is a class 1B antiarrhythmic agent used in the treatment of documented ventricular arrhythmias that warrant treatment. Mexiletine (INN) (sold under the brand names Mexitil and Namuscla) is a medication used to treat abnormal heart rhythms, chronic pain, and some causes of muscle stiffness. Common side effects include abdominal pain, chest discomfort, drowsiness, headache, and nausea. It works as a non-selective voltage-gated sodium channel blocker and belongs to the Class IB group of anti-arrhythmic medications. Mexiletine, like lidocaine, inhibits the inward sodium current required for the initiation and conduction of impulses, thus reducing the rate of rise of the action potential, Phase 0. It achieves this reduced sodium current by inhibiting sodium channels. Mexiletine decreases the effective refractory period (ERP) in Purkinje fibers in the heart. The decrease in ERP is of lesser magnitude than the decrease in action potential duration (APD), which results in an increase in the ERP/APD ratio.

References
PMID 29126136, PMID 2189614, PMID 15046072, PMID 8809036, PMID 11159936, PMID 21349352, PMID 23280837, PMID 28895081, PMID 11287421, PMID 10676964, PMID 11263977, PMID 11034315, PMID 11101505, PMID 15368194, PMID 19412172, PMID 8159766, PMID 9600240, PMID 14525949

Pathway: Mexiletine Action Pathway (New) (SMP0126263, PW127852)